Masp2 (MGI:MGI:1330832)
Organism: Mus musculus
Type: Gene Ontology causal activity model

Annotated activities:
- Masp2 acts causally upstream of or within complement activation, lectin pathway [direct assay: PMID 16328467]
- Masp2 has protein binding; input Fcna [physical interaction: PMID 16328467]